EC 2.1.1.45: thymidylate synthase (BRENDA) (part 10 of 11)
Reaction: 5,10-methylenetetrahydrofolate + dUMP = dihydrofolate + dTMP

Protein in Staphylococcus aureus: studied in [Ferrari 2008]; wild type strain 8325-4 and trimethoprim-sulfamethoxazole-resistant thymidine-dependent small-colony variants 1-8 [Chatterjee 2008]
Substrates and products in Staphylococcus aureus: 5,10-methylenetetrahydrofolate + dUMP -> dihydrofolate + dTMP [Ferrari 2008, Chatterjee 2008]
Cofactors in Staphylococcus aureus: N5,N10-methylenetetrahydrofolate [Ferrari 2008, Chatterjee 2008]
Inhibitors (-) in Staphylococcus aureus: 1,1-bis-(4-hydroxyphenyl)-1H-naphtho[1,2-c]furan-3-one [Ferrari 2008]; 3,3-bis-(3-chloro-4-hydroxyphenyl)-1H,3H-[1,8-c,d]pyran-1-one [Ferrari 2008]; benzyloxycarbonylamino-N,O-didansyl-L-tyrosine [Ferrari 2008]; N,O-didansyl-L-tyrosine [Ferrari 2008]
Variants in Staphylococcus aureus: mutations of the thyA gene are responsible for the phenotype of trimethoprim-sulfamethoxazole-resistant thymidine-dependent small-colony variants of Staphylococcus aureus [Chatterjee 2008]
Cloning in Staphylococcus aureus: expressed in Escherichia coli [Chatterjee 2008]
Names used in Staphylococcus aureus: ThyA [Chatterjee 2008]

Protein in Helicobacter pylori: thyX (O26061) [Zhang 2012]; studied in [Wang 2011]
Substrates and products in Helicobacter pylori: 5,10-methylenetetrahydrofolate + dUMP -> dihydrofolate + dTMP [Wang 2011]
Inhibitors (-) in Helicobacter pylori: 10-methylfolate [Wang 2011]; 5-fluoro-2'-deoxyuridine monophosphate [Wang 2011]; 8-azapurinone deoxyribonucleoside 5'-phosphate [Wang 2011]; N-(4-{[(2-amino-4-oxo-1,4-dihydroquinazolin-6-yl)methyl](prop-2-ynoyl)amino}benzoyl)-L-glutamic acid [Wang 2011]
Crystal structure in Helicobacter pylori: in complex with co-factor FAD and substrate dUMP at 2.5 A resolution. Structure consists of a 1.5 tetramer of ThyX with a total of 1248 residues, six FAD and six dUMP molecules in an asymmetric unit [Zhang 2012]
Names used in Helicobacter pylori: ThyX [Zhang 2012]; ThyA [Wang 2011]; thymidylate synthase A [Wang 2011]

Protein in Escherichia coli B / ATCC 11303: studied in [Wahba 1962, Santi 1972, Friedkin 1975, McCuen 1975, Slavik 1976, Danenberg 1977, Dolnick 1978, Haertle 1979, Slavik 1980, Belfort 1983]
Natural substrates and products in Escherichia coli B / ATCC 11303: 5,10-methylenetetrahydrofolate + dUMP -> dihydrofolate + dTMP [Wahba 1962, Santi 1972, Friedkin 1975, McCuen 1975, Slavik 1980, Belfort 1983]; 5,10-methylenetetrahydrofolate + dUMP -> dihydrofolate + dTMP (key function in DNA synthesis, repair and cell division) [Slavik 1976, Danenberg 1977]; 5,10-methylenetetrahydrofolate + dUMP -> dihydrofolate + dTMP (biosynthesis of thymidylic acid, only de novo source of thymidine, crucial for DNA replication in every organism) [Danenberg 1977, Dolnick 1978, Haertle 1979]
Substrates and products in Escherichia coli B / ATCC 11303: (-)-tetrahydropteroylglutamate + 2'-deoxyuridine 5'-monophosphate -> 7,8-dihydropteroylglutamate + thymidine phosphate [Wahba 1962, Danenberg 1977]; 5,10-methylenetetrahydrofolate + dUMP <=> dihydrofolate + dTMP [Wahba 1962, Santi 1972, Friedkin 1975, McCuen 1975, Slavik 1976, Danenberg 1977, Dolnick 1978, Haertle 1979, Slavik 1980, Belfort 1983]; (+) forms are inhibitors [Danenberg 1977]; 5,10-methylenetetrahydrofolate + 2'-fluoro-2'-deoxyuridine 5'-phosphate -> 7,8-dihydrofolate + ? [Haertle 1979]; nucleotides with large substituents on the 2' position are no substrates [Haertle 1979]; enzyme catalyzes the exchange of a hydrogen atom between water and position 5 of dUMP, occurrence of reactions other than a methyl-group transfer during the interaction of the enzyme with its 2 substrates [Haertle 1979]

Protein in Gallus gallus: chicken [Fridland 1971, Horinishi 1972, Bisson 1981, Banerjee 1982, So 1994]; studied in [McCuen 1975]
Natural substrates and products in Gallus gallus: 5,10-methylenetetrahydrofolate + dUMP -> dihydrofolate + dTMP [Fridland 1971, Horinishi 1972, McCuen 1975, Bisson 1981, Banerjee 1982, So 1994]
Substrates and products in Gallus gallus: 5,10-methylenetetrahydrofolate + dUMP <=> dihydrofolate + dTMP [Fridland 1971, Horinishi 1972, McCuen 1975, Bisson 1981, Banerjee 1982, So 1994]
Inhibitors (-) in Gallus gallus: dTMP [Horinishi 1972]
Ki in Gallus gallus: 0.14 mM for dTMP [Horinishi 1972]
KM in Gallus gallus: 0.0075 mM for 2'-deoxyuridylate [Horinishi 1972]
Source tissue in Gallus gallus: embryo [Fridland 1971, Horinishi 1972, McCuen 1975, Bisson 1981, Banerjee 1982]
Molecular weight in Gallus gallus: 58000 Da [Fridland 1971, McCuen 1975, Banerjee 1982]
pH optimum in Gallus gallus: 7.5 [Horinishi 1972]

Protein in Sus scrofa: pig [Gupta 1972, Radparvar 1988, So 1994]
Natural substrates and products in Sus scrofa: 5,10-methylenetetrahydrofolate + dUMP -> dihydrofolate + dTMP [Gupta 1972, Radparvar 1988, So 1994]
Substrates and products in Sus scrofa: 5,10-methylenetetrahydrofolate + dUMP <=> dihydrofolate + dTMP [Gupta 1972, Radparvar 1988, So 1994]; 5,10-methylenetetrahydrofolate + uridine 5'-phosphate <=> dihydrofolate + TMP [Gupta 1972]
Activators (+) in Sus scrofa: dithiothreitol (maximal catalytic activity only in presence of sulfhydryl compounds) [Gupta 1972]
Source tissue in Sus scrofa: thymus [Gupta 1972, So 1994]; fetus [Radparvar 1988, So 1994]; liver [Radparvar 1988, So 1994]
pH optimum in Sus scrofa: 6.6-6.8 [Gupta 1972]; 7.2-7.4 (double pH-optimum in 2-N-morpholinoethane sulfonic acid buffer) [Gupta 1972]

Protein in Neisseria gonorrhoeae: studied in [Carlson 1997, Ferrari 2008]
Natural substrates and products in Neisseria gonorrhoeae: 5,10-methylenetetrahydrofolate + dUMP -> dihydrofolate + dTMP (biosynthesis of thymidylic acid, only de novo source of thymidine, crucial for DNA replication in every organism) [Carlson 1997]
Substrates and products in Neisseria gonorrhoeae: 5,10-methylenetetrahydrofolate + dUMP <=> dihydrofolate + dTMP [Carlson 1997]; 5,10-methylenetetrahydrofolate + dUMP -> dihydrofolate + dTMP [Ferrari 2008]
Cofactors in Neisseria gonorrhoeae: N5,N10-methylenetetrahydrofolate [Ferrari 2008]
Inhibitors (-) in Neisseria gonorrhoeae: 1,1-bis-(4-hydroxyphenyl)-1H-naphtho[1,2-c]furan-3-one [Ferrari 2008]; 3,3-bis-(3-chloro-4-hydroxyphenyl)-1H,3H-[1,8-c,d]pyran-1-one [Ferrari 2008]; benzyloxycarbonylamino-N,O-didansyl-L-tyrosine [Ferrari 2008]; N,O-didansyl-L-tyrosine [Ferrari 2008]
Cloning in Neisseria gonorrhoeae: thyA gene cloned, sequenced and expressed in Escherichia coli KLC1597, transformation with pBr322 [Carlson 1997]

Protein in Candida albicans: studied in [Livi 1994, So 1994, Spencer 1997, Ferrari 2008]
Natural substrates and products in Candida albicans: 5,10-methylenetetrahydrofolate + dUMP -> dihydrofolate + dTMP [Livi 1994, So 1994, Spencer 1997]
Substrates and products in Candida albicans: 5,10-methylenetetrahydrofolate + dUMP <=> dihydrofolate + dTMP [Livi 1994, So 1994, Spencer 1997]; 5,10-methylenetetrahydrofolate + dUMP -> dihydrofolate + dTMP [Ferrari 2008]
Cofactors in Candida albicans: N5,N10-methylenetetrahydrofolate [Ferrari 2008]
Inhibitors (-) in Candida albicans: 1,1-bis-(4-hydroxyphenyl)-1H-naphtho[1,2-c]furan-3-one [Ferrari 2008]; 3,3-bis-(3-chloro-4-hydroxyphenyl)-1H,3H-[1,8-c,d]pyran-1-one [Ferrari 2008]; benzyloxycarbonylamino-N,O-didansyl-L-tyrosine [Ferrari 2008]; N,O-didansyl-L-tyrosine [Ferrari 2008]

Protein in Haemophilus influenzae: studied in [Carlson 1997, Ferrari 2008]
Natural substrates and products in Haemophilus influenzae: 5,10-methylenetetrahydrofolate + dUMP -> dihydrofolate + dTMP [Carlson 1997]
Substrates and products in Haemophilus influenzae: 5,10-methylenetetrahydrofolate + dUMP <=> dihydrofolate + dTMP [Carlson 1997]; 5,10-methylenetetrahydrofolate + dUMP -> dihydrofolate + dTMP [Ferrari 2008]
Cofactors in Haemophilus influenzae: N5,N10-methylenetetrahydrofolate [Ferrari 2008]
Inhibitors (-) in Haemophilus influenzae: 1,1-bis-(4-hydroxyphenyl)-1H-naphtho[1,2-c]furan-3-one [Ferrari 2008]; 3,3-bis-(3-chloro-4-hydroxyphenyl)-1H,3H-[1,8-c,d]pyran-1-one [Ferrari 2008]; benzyloxycarbonylamino-N,O-didansyl-L-tyrosine [Ferrari 2008]; N,O-didansyl-L-tyrosine [Ferrari 2008]

Protein in Trichinella spiralis: studied in [Felczak 2000, Golos 2001, Ferrari 2008]
Natural substrates and products in Trichinella spiralis: 5,10-methylenetetrahydrofolate + dUMP -> dihydrofolate + dTMP [Felczak 2000, Golos 2001]
Substrates and products in Trichinella spiralis: 5,10-methylenetetrahydrofolate + dUMP <=> dihydrofolate + dTMP [Felczak 2000, Golos 2001]; 5,10-methylenetetrahydrofolate + dUMP -> dihydrofolate + dTMP [Ferrari 2008]
Cofactors in Trichinella spiralis: N5,N10-methylenetetrahydrofolate [Ferrari 2008]
Inhibitors (-) in Trichinella spiralis: 1,1-bis-(4-hydroxyphenyl)-1H-naphtho[1,2-c]furan-3-one [Ferrari 2008]; 3,3-bis-(3-chloro-4-hydroxyphenyl)-1H,3H-[1,8-c,d]pyran-1-one [Ferrari 2008]; benzyloxycarbonylamino-N,O-didansyl-L-tyrosine [Ferrari 2008]; N,O-didansyl-L-tyrosine [Ferrari 2008]

Protein in Drosophila melanogaster: studied in [Carpenter 1974]
Natural substrates and products in Drosophila melanogaster: 5,10-methylenetetrahydrofolate + dUMP -> dihydrofolate + dTMP [Carpenter 1974]
Substrates and products in Drosophila melanogaster: 5,10-methylenetetrahydrofolate + dUMP <=> dihydrofolate + dTMP [Carpenter 1974]
Inhibitors (-) in Drosophila melanogaster: 5-fluorouracil [Carpenter 1974]; fluorodeoxyuridine monophosphate [Carpenter 1974]; methotrexate [Carpenter 1974]; trifluoromethyldeoxyuridine 5'-monophosphate [Carpenter 1974]
pH optimum in Drosophila melanogaster: 7.5-8 [Carpenter 1974]

Protein in Tequintavirus T5: studied in [Capco 1973]
Natural substrates and products in Tequintavirus T5: 5,10-methylenetetrahydrofolate + dUMP -> dihydrofolate + dTMP [Capco 1973]
Substrates and products in Tequintavirus T5: 5,10-methylenetetrahydrofolate + dUMP <=> dihydrofolate + dTMP [Capco 1973]
Specific activity in Tequintavirus T5: 14.2 µmol/min/mg [Capco 1973]
Molecular weight in Tequintavirus T5: 55000 Da (gel filtration) [Capco 1973]
Stability in Tequintavirus T5: quite unstable [Capco 1973]
Purification in Tequintavirus T5: purified from phage infected E. coli [Capco 1973]

Protein in Caenorhabditis elegans: studied in [Kim 2008]
Substrates and products in Caenorhabditis elegans: 5,10-methylenetetrahydrofolate + dUMP -> dihydrofolate + dTMP [Kim 2008]
Cofactors in Caenorhabditis elegans: N5,N10-methylenetetrahydrofolate [Kim 2008]
Inhibitors (-) in Caenorhabditis elegans: 5-fluorouracil [Kim 2008]
Function in Caenorhabditis elegans: physiological function (thymidylate synthase plays an essential role in embryogenesis, embryos with their thymidylate synthase function inhibited show a retarded embryo development and irregular cell sizes) [Kim 2008]
Source tissue in Caenorhabditis elegans: embryo [Kim 2008]
Names used in Caenorhabditis elegans: Y110A7A.4 [Kim 2008]

Protein in Acinetobacter baumannii / Aeromonas hydrophila / Ascaris suum / Aspergillus clavatus / Aspergillus fischeri / Aspergillus fumigatus / Aspergillus nidulans / Bacillus amyloliquefaciens / Bacillus anthracis / Bacillus cereus / Bacillus licheniformis / Bacillus mycoides / Bacteroides fragilis / Bacteroides thetaiotaomicron / Bartonella bacilliformis / Bartonella henselae / Bartonella quintana / Bordetella bronchiseptica / Bordetella parapertussis / Bordetella pertussis / Brucella abortus / Brucella melitensis / Brucella suis / Burkholderia ambifaria / Burkholderia dolosa / Burkholderia mallei / Burkholderia multivorans / Burkholderia pseudomallei / Burkholderia vietnamiensis / Chaetomium globosum / Chromobacterium violaceum / Clostridioides difficile / Coccidioides immitis / Comamonas testosteroni / Corynebacterium diphtheriae / Corynebacterium jeikeium / Coxiella burnetii / Cryptosporidium parvum / Cutibacterium acnes / Debaryomyces hansenii / Encephalitozoon cuniculi / Enterobacter sp. / Francisella tularensis / Fusobacterium nucleatum / Human alphaherpesvirus 1 / Legionella pneumophila / Leishmania amazonensis / Leishmania donovani / Leishmania infantum / Leishmania tropica / Listeria monocytogenes / Malacoplasma penetrans / Mycobacterium avium / Mycobacterium leprae / Mycobacterium tuberculosis variant bovis / Mycobacterium ulcerans / Mycoplasma genitalium / Mycoplasma pneumoniae / Neisseria meningitidis / Nocardia farcinica / Novosphingobium aromaticivorans / Pasteurella multocida / Plasmodium malariae / Porphyromonas gingivalis / Pseudomonas aeruginosa / Pseudomonas mendocina / Salmonella enterica / Salmonella enterica subsp. enterica serovar Paratyphi A / Salmonella enterica subsp. enterica serovar Typhi / Salmonella enterica subsp. enterica serovar Typhimurium / Schistosoma japonicum / Serratia proteamaculans / Shewanella putrefaciens / Shigella boydii / Shigella dysenteriae / Shigella flexneri / Shigella sonnei / Staphylococcus epidermidis / Staphylococcus haemolyticus / Staphylococcus saprophyticus / Stenotrophomonas maltophilia / Streptococcus agalactiae / Streptococcus mutans / Streptococcus pyogenes / Streptococcus sanguinis / Vibrio alginolyticus / Vibrio cholerae serotype O1 / Vibrio parahaemolyticus / Vibrio vulnificus / Yersinia bercovieri / Yersinia enterocolitica / Yersinia frederiksenii / Yersinia intermedia / Yersinia mollaretii / Yersinia pestis / Yersinia pseudotuberculosis / [Candida] glabrata / [Haemophilus] ducreyi: studied in [Ferrari 2008]
Substrates and products in Acinetobacter baumannii / Aeromonas hydrophila / Ascaris suum / Aspergillus clavatus / Aspergillus fischeri / Aspergillus fumigatus / Aspergillus nidulans / Bacillus amyloliquefaciens / Bacillus anthracis / Bacillus cereus / Bacillus licheniformis / Bacillus mycoides / Bacteroides fragilis / Bacteroides thetaiotaomicron / Bartonella bacilliformis / Bartonella henselae / Bartonella quintana / Bordetella bronchiseptica / Bordetella parapertussis / Bordetella pertussis / Brucella abortus / Brucella melitensis / Brucella suis / Burkholderia ambifaria / Burkholderia dolosa / Burkholderia mallei / Burkholderia multivorans / Burkholderia pseudomallei / Burkholderia vietnamiensis / Chaetomium globosum / Chromobacterium violaceum / Clostridioides difficile / Coccidioides immitis / Comamonas testosteroni / Corynebacterium diphtheriae / Corynebacterium jeikeium / Coxiella burnetii / Cryptosporidium parvum / Cutibacterium acnes / Debaryomyces hansenii / Encephalitozoon cuniculi / Enterobacter sp. / Francisella tularensis / Fusobacterium nucleatum / Human alphaherpesvirus 1 / Legionella pneumophila / Leishmania amazonensis / Leishmania donovani / Leishmania infantum / Leishmania tropica / Listeria monocytogenes / Malacoplasma penetrans / Mycobacterium avium / Mycobacterium leprae / Mycobacterium tuberculosis variant bovis / Mycobacterium ulcerans / Mycoplasma genitalium / Mycoplasma pneumoniae / Neisseria meningitidis / Nocardia farcinica / Novosphingobium aromaticivorans / Pasteurella multocida / Plasmodium malariae / Porphyromonas gingivalis / Pseudomonas aeruginosa / Pseudomonas mendocina / Salmonella enterica / Salmonella enterica subsp. enterica serovar Paratyphi A / Salmonella enterica subsp. enterica serovar Typhi / Salmonella enterica subsp. enterica serovar Typhimurium / Schistosoma japonicum / Serratia proteamaculans / Shewanella putrefaciens / Shigella boydii / Shigella dysenteriae / Shigella flexneri / Shigella sonnei / Staphylococcus epidermidis / Staphylococcus haemolyticus / Staphylococcus saprophyticus / Stenotrophomonas maltophilia / Streptococcus agalactiae / Streptococcus mutans / Streptococcus pyogenes / Streptococcus sanguinis / Vibrio alginolyticus / Vibrio cholerae serotype O1 / Vibrio parahaemolyticus / Vibrio vulnificus / Yersinia bercovieri / Yersinia enterocolitica / Yersinia frederiksenii / Yersinia intermedia / Yersinia mollaretii / Yersinia pestis / Yersinia pseudotuberculosis / [Candida] glabrata / [Haemophilus] ducreyi: 
Substrates and products in Acinetobacter baumannii / Aeromonas hydrophila / Ascaris suum / Aspergillus clavatus / Aspergillus fischeri / Aspergillus fumigatus / Aspergillus nidulans / Bacillus amyloliquefaciens / Bacillus anthracis / Bacillus cereus / Bacillus licheniformis / Bacillus mycoides / Bacteroides fragilis / Bacteroides thetaiotaomicron / Bartonella bacilliformis / Bartonella henselae / Bartonella quintana / Bordetella bronchiseptica / Bordetella parapertussis / Bordetella pertussis / Brucella abortus / Brucella melitensis / Brucella suis / Burkholderia ambifaria / Burkholderia dolosa / Burkholderia mallei / Burkholderia multivorans / Burkholderia pseudomallei / Burkholderia vietnamiensis / Chaetomium globosum / Chromobacterium violaceum / Clostridioides difficile / Coccidioides immitis / Comamonas testosteroni / Corynebacterium diphtheriae / Corynebacterium jeikeium / Coxiella burnetii / Cryptosporidium parvum / Cutibacterium acnes / Debaryomyces hansenii / Encephalitozoon cuniculi / Enterobacter sp. / Francisella tularensis / Fusobacterium nucleatum / Human alphaherpesvirus 1 / Legionella pneumophila / Leishmania amazonensis / Leishmania donovani / Leishmania infantum / Leishmania tropica / Listeria monocytogenes / Malacoplasma penetrans / Mycobacterium avium / Mycobacterium leprae / Mycobacterium tuberculosis variant bovis / Mycobacterium ulcerans / Mycoplasma genitalium / Mycoplasma pneumoniae / Neisseria meningitidis / Nocardia farcinica / Novosphingobium aromaticivorans / Pasteurella multocida / Plasmodium malariae / Porphyromonas gingivalis / Pseudomonas aeruginosa / Pseudomonas mendocina / Salmonella enterica / Salmonella enterica subsp. enterica serovar Paratyphi A / Salmonella enterica subsp. enterica serovar Typhi / Salmonella enterica subsp. enterica serovar Typhimurium / Schistosoma japonicum / Serratia proteamaculans / Shewanella putrefaciens / Shigella boydii / Shigella dysenteriae / Shigella flexneri / Shigella sonnei / Staphylococcus epidermidis / Staphylococcus haemolyticus / Staphylococcus saprophyticus / Stenotrophomonas maltophilia / Streptococcus agalactiae / Streptococcus mutans / Streptococcus pyogenes / Streptococcus sanguinis / Vibrio alginolyticus / Vibrio cholerae serotype O1 / Vibrio parahaemolyticus / Vibrio vulnificus / Yersinia bercovieri / Yersinia enterocolitica / Yersinia frederiksenii / Yersinia intermedia / Yersinia mollaretii / Yersinia pestis / Yersinia pseudotuberculosis / [Candida] glabrata / [Haemophilus] ducreyi: 5,10-methylenetetrahydrofolate + dUMP -> dihydrofolate + dTMP [Ferrari 2008]
Cofactors in Acinetobacter baumannii / Aeromonas hydrophila / Ascaris suum / Aspergillus clavatus / Aspergillus fischeri / Aspergillus fumigatus / Aspergillus nidulans / Bacillus amyloliquefaciens / Bacillus anthracis / Bacillus cereus / Bacillus licheniformis / Bacillus mycoides / Bacteroides fragilis / Bacteroides thetaiotaomicron / Bartonella bacilliformis / Bartonella henselae / Bartonella quintana / Bordetella bronchiseptica / Bordetella parapertussis / Bordetella pertussis / Brucella abortus / Brucella melitensis / Brucella suis / Burkholderia ambifaria / Burkholderia dolosa / Burkholderia mallei / Burkholderia multivorans / Burkholderia pseudomallei / Burkholderia vietnamiensis / Chaetomium globosum / Chromobacterium violaceum / Clostridioides difficile / Coccidioides immitis / Comamonas testosteroni / Corynebacterium diphtheriae / Corynebacterium jeikeium / Coxiella burnetii / Cryptosporidium parvum / Cutibacterium acnes / Debaryomyces hansenii / Encephalitozoon cuniculi / Enterobacter sp. / Francisella tularensis / Fusobacterium nucleatum / Human alphaherpesvirus 1 / Legionella pneumophila / Leishmania amazonensis / Leishmania donovani / Leishmania infantum / Leishmania tropica / Listeria monocytogenes / Malacoplasma penetrans / Mycobacterium avium / Mycobacterium leprae / Mycobacterium tuberculosis variant bovis / Mycobacterium ulcerans / Mycoplasma genitalium / Mycoplasma pneumoniae / Neisseria meningitidis / Nocardia farcinica / Novosphingobium aromaticivorans / Pasteurella multocida / Plasmodium malariae / Porphyromonas gingivalis / Pseudomonas aeruginosa / Pseudomonas mendocina / Salmonella enterica / Salmonella enterica subsp. enterica serovar Paratyphi A / Salmonella enterica subsp. enterica serovar Typhi / Salmonella enterica subsp. enterica serovar Typhimurium / Schistosoma japonicum / Serratia proteamaculans / Shewanella putrefaciens / Shigella boydii / Shigella dysenteriae / Shigella flexneri / Shigella sonnei / Staphylococcus epidermidis / Staphylococcus haemolyticus / Staphylococcus saprophyticus / Stenotrophomonas maltophilia / Streptococcus agalactiae / Streptococcus mutans / Streptococcus pyogenes / Streptococcus sanguinis / Vibrio alginolyticus / Vibrio cholerae serotype O1 / Vibrio parahaemolyticus / Vibrio vulnificus / Yersinia bercovieri / Yersinia enterocolitica / Yersinia frederiksenii / Yersinia intermedia / Yersinia mollaretii / Yersinia pestis / Yersinia pseudotuberculosis / [Candida] glabrata / [Haemophilus] ducreyi: N5,N10-methylenetetrahydrofolate [Ferrari 2008]
Inhibitors (-) in Acinetobacter baumannii / Aeromonas hydrophila / Ascaris suum / Aspergillus clavatus / Aspergillus fischeri / Aspergillus fumigatus / Aspergillus nidulans / Bacillus amyloliquefaciens / Bacillus anthracis / Bacillus cereus / Bacillus licheniformis / Bacillus mycoides / Bacteroides fragilis / Bacteroides thetaiotaomicron / Bartonella bacilliformis / Bartonella henselae / Bartonella quintana / Bordetella bronchiseptica / Bordetella parapertussis / Bordetella pertussis / Brucella abortus / Brucella melitensis / Brucella suis / Burkholderia ambifaria / Burkholderia dolosa / Burkholderia mallei / Burkholderia multivorans / Burkholderia pseudomallei / Burkholderia vietnamiensis / Chaetomium globosum / Chromobacterium violaceum / Clostridioides difficile / Coccidioides immitis / Comamonas testosteroni / Corynebacterium diphtheriae / Corynebacterium jeikeium / Coxiella burnetii / Cryptosporidium parvum / Cutibacterium acnes / Debaryomyces hansenii / Encephalitozoon cuniculi / Enterobacter sp. / Francisella tularensis / Fusobacterium nucleatum / Human alphaherpesvirus 1 / Legionella pneumophila / Leishmania amazonensis / Leishmania donovani / Leishmania infantum / Leishmania tropica / Listeria monocytogenes / Malacoplasma penetrans / Mycobacterium avium / Mycobacterium leprae / Mycobacterium tuberculosis variant bovis / Mycobacterium ulcerans / Mycoplasma genitalium / Mycoplasma pneumoniae / Neisseria meningitidis / Nocardia farcinica / Novosphingobium aromaticivorans / Pasteurella multocida / Plasmodium malariae / Porphyromonas gingivalis / Pseudomonas aeruginosa / Pseudomonas mendocina / Salmonella enterica / Salmonella enterica subsp. enterica serovar Paratyphi A / Salmonella enterica subsp. enterica serovar Typhi / Salmonella enterica subsp. enterica serovar Typhimurium / Schistosoma japonicum / Serratia proteamaculans / Shewanella putrefaciens / Shigella boydii / Shigella dysenteriae / Shigella flexneri / Shigella sonnei / Staphylococcus epidermidis / Staphylococcus haemolyticus / Staphylococcus saprophyticus / Stenotrophomonas maltophilia / Streptococcus agalactiae / Streptococcus mutans / Streptococcus pyogenes / Streptococcus sanguinis / Vibrio alginolyticus / Vibrio cholerae serotype O1 / Vibrio parahaemolyticus / Vibrio vulnificus / Yersinia bercovieri / Yersinia enterocolitica / Yersinia frederiksenii / Yersinia intermedia / Yersinia mollaretii / Yersinia pestis / Yersinia pseudotuberculosis / [Candida] glabrata / [Haemophilus] ducreyi: 
Inhibitors (-) in Acinetobacter baumannii / Aeromonas hydrophila / Ascaris suum / Aspergillus clavatus / Aspergillus fischeri / Aspergillus fumigatus / Aspergillus nidulans / Bacillus amyloliquefaciens / Bacillus anthracis / Bacillus cereus / Bacillus licheniformis / Bacillus mycoides / Bacteroides fragilis / Bacteroides thetaiotaomicron / Bartonella bacilliformis / Bartonella henselae / Bartonella quintana / Bordetella bronchiseptica / Bordetella parapertussis / Bordetella pertussis / Brucella abortus / Brucella melitensis / Brucella suis / Burkholderia ambifaria / Burkholderia dolosa / Burkholderia mallei / Burkholderia multivorans / Burkholderia pseudomallei / Burkholderia vietnamiensis / Chaetomium globosum / Chromobacterium violaceum / Clostridioides difficile / Coccidioides immitis / Comamonas testosteroni / Corynebacterium diphtheriae / Corynebacterium jeikeium / Coxiella burnetii / Cryptosporidium parvum / Cutibacterium acnes / Debaryomyces hansenii / Encephalitozoon cuniculi / Enterobacter sp. / Francisella tularensis / Fusobacterium nucleatum / Human alphaherpesvirus 1 / Legionella pneumophila / Leishmania amazonensis / Leishmania donovani / Leishmania infantum / Leishmania tropica / Listeria monocytogenes / Malacoplasma penetrans / Mycobacterium avium / Mycobacterium leprae / Mycobacterium tuberculosis variant bovis / Mycobacterium ulcerans / Mycoplasma genitalium / Mycoplasma pneumoniae / Neisseria meningitidis / Nocardia farcinica / Novosphingobium aromaticivorans / Pasteurella multocida / Plasmodium malariae / Porphyromonas gingivalis / Pseudomonas aeruginosa / Pseudomonas mendocina / Salmonella enterica / Salmonella enterica subsp. enterica serovar Paratyphi A / Salmonella enterica subsp. enterica serovar Typhi / Salmonella enterica subsp. enterica serovar Typhimurium / Schistosoma japonicum / Serratia proteamaculans / Shewanella putrefaciens / Shigella boydii / Shigella dysenteriae / Shigella flexneri / Shigella sonnei / Staphylococcus epidermidis / Staphylococcus haemolyticus / Staphylococcus saprophyticus / Stenotrophomonas maltophilia / Streptococcus agalactiae / Streptococcus mutans / Streptococcus pyogenes / Streptococcus sanguinis / Vibrio alginolyticus / Vibrio cholerae serotype O1 / Vibrio parahaemolyticus / Vibrio vulnificus / Yersinia bercovieri / Yersinia enterocolitica / Yersinia frederiksenii / Yersinia intermedia / Yersinia mollaretii / Yersinia pestis / Yersinia pseudotuberculosis / [Candida] glabrata / [Haemophilus] ducreyi: 1,1-bis-(4-hydroxyphenyl)-1H-naphtho[1,2-c]furan-3-one [Ferrari 2008]
Inhibitors (-) in Acinetobacter baumannii / Aeromonas hydrophila / Ascaris suum / Aspergillus clavatus / Aspergillus fischeri / Aspergillus fumigatus / Aspergillus nidulans / Bacillus amyloliquefaciens / Bacillus anthracis / Bacillus cereus / Bacillus licheniformis / Bacillus mycoides / Bacteroides fragilis / Bacteroides thetaiotaomicron / Bartonella bacilliformis / Bartonella henselae / Bartonella quintana / Bordetella bronchiseptica / Bordetella parapertussis / Bordetella pertussis / Brucella abortus / Brucella melitensis / Brucella suis / Burkholderia ambifaria / Burkholderia dolosa / Burkholderia mallei / Burkholderia multivorans / Burkholderia pseudomallei / Burkholderia vietnamiensis / Chaetomium globosum / Chromobacterium violaceum / Clostridioides difficile / Coccidioides immitis / Comamonas testosteroni / Corynebacterium diphtheriae / Corynebacterium jeikeium / Coxiella burnetii / Cryptosporidium parvum / Cutibacterium acnes / Debaryomyces hansenii / Encephalitozoon cuniculi / Enterobacter sp. / Francisella tularensis / Fusobacterium nucleatum / Human alphaherpesvirus 1 / Legionella pneumophila / Leishmania amazonensis / Leishmania donovani / Leishmania infantum / Leishmania tropica / Listeria monocytogenes / Malacoplasma penetrans / Mycobacterium avium / Mycobacterium leprae / Mycobacterium tuberculosis variant bovis / Mycobacterium ulcerans / Mycoplasma genitalium / Mycoplasma pneumoniae / Neisseria meningitidis / Nocardia farcinica / Novosphingobium aromaticivorans / Pasteurella multocida / Plasmodium malariae / Porphyromonas gingivalis / Pseudomonas aeruginosa / Pseudomonas mendocina / Salmonella enterica / Salmonella enterica subsp. enterica serovar Paratyphi A / Salmonella enterica subsp. enterica serovar Typhi / Salmonella enterica subsp. enterica serovar Typhimurium / Schistosoma japonicum / Serratia proteamaculans / Shewanella putrefaciens / Shigella boydii / Shigella dysenteriae / Shigella flexneri / Shigella sonnei / Staphylococcus epidermidis / Staphylococcus haemolyticus / Staphylococcus saprophyticus / Stenotrophomonas maltophilia / Streptococcus agalactiae / Streptococcus mutans / Streptococcus pyogenes / Streptococcus sanguinis / Vibrio alginolyticus / Vibrio cholerae serotype O1 / Vibrio parahaemolyticus / Vibrio vulnificus / Yersinia bercovieri / Yersinia enterocolitica / Yersinia frederiksenii / Yersinia intermedia / Yersinia mollaretii / Yersinia pestis / Yersinia pseudotuberculosis / [Candida] glabrata / [Haemophilus] ducreyi: 3,3-bis-(3-chloro-4-hydroxyphenyl)-1H,3H-[1,8-c,d]pyran-1-one [Ferrari 2008]
Inhibitors (-) in Acinetobacter baumannii / Aeromonas hydrophila / Ascaris suum / Aspergillus clavatus / Aspergillus fischeri / Aspergillus fumigatus / Aspergillus nidulans / Bacillus amyloliquefaciens / Bacillus anthracis / Bacillus cereus / Bacillus licheniformis / Bacillus mycoides / Bacteroides fragilis / Bacteroides thetaiotaomicron / Bartonella bacilliformis / Bartonella henselae / Bartonella quintana / Bordetella bronchiseptica / Bordetella parapertussis / Bordetella pertussis / Brucella abortus / Brucella melitensis / Brucella suis / Burkholderia ambifaria / Burkholderia dolosa / Burkholderia mallei / Burkholderia multivorans / Burkholderia pseudomallei / Burkholderia vietnamiensis / Chaetomium globosum / Chromobacterium violaceum / Clostridioides difficile / Coccidioides immitis / Comamonas testosteroni / Corynebacterium diphtheriae / Corynebacterium jeikeium / Coxiella burnetii / Cryptosporidium parvum / Cutibacterium acnes / Debaryomyces hansenii / Encephalitozoon cuniculi / Enterobacter sp. / Francisella tularensis / Fusobacterium nucleatum / Human alphaherpesvirus 1 / Legionella pneumophila / Leishmania amazonensis / Leishmania donovani / Leishmania infantum / Leishmania tropica / Listeria monocytogenes / Malacoplasma penetrans / Mycobacterium avium / Mycobacterium leprae / Mycobacterium tuberculosis variant bovis / Mycobacterium ulcerans / Mycoplasma genitalium / Mycoplasma pneumoniae / Neisseria meningitidis / Nocardia farcinica / Novosphingobium aromaticivorans / Pasteurella multocida / Plasmodium malariae / Porphyromonas gingivalis / Pseudomonas aeruginosa / Pseudomonas mendocina / Salmonella enterica / Salmonella enterica subsp. enterica serovar Paratyphi A / Salmonella enterica subsp. enterica serovar Typhi / Salmonella enterica subsp. enterica serovar Typhimurium / Schistosoma japonicum / Serratia proteamaculans / Shewanella putrefaciens / Shigella boydii / Shigella dysenteriae / Shigella flexneri / Shigella sonnei / Staphylococcus epidermidis / Staphylococcus haemolyticus / Staphylococcus saprophyticus / Stenotrophomonas maltophilia / Streptococcus agalactiae / Streptococcus mutans / Streptococcus pyogenes / Streptococcus sanguinis / Vibrio alginolyticus / Vibrio cholerae serotype O1 / Vibrio parahaemolyticus / Vibrio vulnificus / Yersinia bercovieri / Yersinia enterocolitica / Yersinia frederiksenii / Yersinia intermedia / Yersinia mollaretii / Yersinia pestis / Yersinia pseudotuberculosis / [Candida] glabrata / [Haemophilus] ducreyi: benzyloxycarbonylamino-N,O-didansyl-L-tyrosine [Ferrari 2008]

References:
[Wahba 1962] Wahba, A.J.; Friedkin, M. The enzymatic synthesis of thymidylate. I. Early steps in the purification of thymidylate synthetase of Escherichia coli (1962), J. Biol. Chem., 237, 3794-3801.
[Fridland 1971] Fridland, A.; Langenbach, R.J.; Heidelberger, C. Purification of thymidylate synthetase from Ehrlich ascites carcinoma cells (1971), J. Biol. Chem., 246, 7110-7114.
[Gupta 1972] Gupta, V.S.; Meldrum, J.B. Purification and properties of thymidylate synthetase from pig thymus (1972), Can. J. Biochem., 50, 353-362.
[Horinishi 1972] Horinishi, H.; Greenberg, D.M. Purification and properties of thymidylate synthase from calf thymus (1972), Biochim. Biophys. Acta, 258, 741-752.
[Santi 1972] Santi, D.V.; Sakai, T.T. Irreversible inhibition of thymidylate synthetase by 5-formyl-2-deoxyuridylic acid (1972), Biochem. Biophys. Res. Commun., 46, 1320-1325.
[Capco 1973] Capco, G.R.; Krupp, J.R.; Mathews, C.K. Bacteriophage-coded thymidylate synthetase: characteristics of the T4 and T5 enzymes (1973), Arch. Biochem. Biophys., 158, 726-735.
[Carpenter 1974] Carpenter, N.J. Properties and inhibition of thymidylate synthetase in Drosophila melanogaster (1974), J. Insect Physiol., 20, 1389-1401.
[Friedkin 1975] Friedkin, M.; Plante, L.T.; Crawford, E.J.; Crumm, M. Inhibition of thymidylate synthetase and dihydrofolate reductase by naturally occurring oligoglutamate derivatives of folic acid (1975), J. Biol. Chem., 250, 5614-5621.
[McCuen 1975] McCuen, R.W.; Sirotnak, F.M. Thymidylate synthetase from Diplococcus pneumoniae, properties and inhibition by folate analogs (1975), Biochim. Biophys. Acta, 384, 369-380.
[Slavik 1976] Slavik, K.; Rode, W.; Slavikova, V. Purification of thymidylate synthetase from enzyme-poor sources by affinity chromatography (1976), Biochemistry, 15, 4222-4227.
[Danenberg 1977] Danenberg, P.V. Thymidylate synthetase - a target enzyme in cancer chemotherapy (1977), Biochim. Biophys. Acta, 473, 73-92.
[Dolnick 1978] Dolnick, B.J.; Cheng, Y.C. Human thymidylate synthetase. II. Derivatives of pteroylmono- and -polyglutamates as substrates and inhibitors (1978), J. Biol. Chem., 253, 3563-3567.
[Haertle 1979] Haertle, T.; Wohlrab, F.; Guschlbauer, W. Thymidylate synthetase from Escherichia coli K12. Purification, and dependence of kinetic properties on sugar conformation and size of the 2 substituent (1979), Eur. J. Biochem., 102, 223-230.
[Slavik 1980] Slavik, K.; Slavikova, V. Purification of thymidylate synthetase from enzyme-poor sources by affinity chromatography (1980), Methods Enzymol., 66, 709-723.
[Bisson 1981] Bisson, L.F.; Thorner, J. Thymidylate synthetase from Saccharomyces cerevisiae. Purification and enzymic properties (1981), J. Biol. Chem., 256, 12456-12462.
[Banerjee 1982] Banerjee, C.K.; Bennett, L.L.; Brockman, R.W.; Sani, B.P.; Temple, C. A convenient procedure for purification of thymidylate synthase from L1210 cells (1982), Anal. Biochem., 121, 275-280.
[Belfort 1983] Belfort, M.; Moelleken, A.; Maley, G.F.; Maley, F. Purification and properties of T4 phage thymidylate synthetase produced by the cloned gene in an amplification vector (1983), J. Biol. Chem., 258, 2045-2051.
[Radparvar 1988] Radparvar, S.; Houghton, P.J.; Houghton, J.A. Characteristics of thymidylate synthase purified from a human colon adenocarcinoma (1988), Arch. Biochem. Biophys., 260, 342-350.
[Livi 1994] Livi, L.L.; Edman, U.; Schneider, G.P.; Greene, P.J.; Santi, D.V. Cloning, expression and characterization of thymidylate synthase from Cryptococcus neoformans (1994), Gene, 150, 221-226.
[So 1994] So, N.N.C.; Wong, P.C.L.; Ko, R.C. Angiostrongylus cantonensis: Characterization of thymidylate synthetase (1994), Exp. Parasitol., 79, 526-535.
[Carlson 1997] Carlson, J.H.; Hill, S.A. Identification and characterization of thymidylate synthase from Neisseria gonorrhoeae (1997), FEMS Microbiol. Lett., 151, 225-230.
[Spencer 1997] Spencer, H.T.; Villafranca, J.E.; Appleman, J.R. Kinetic scheme for thymidylate synthase from Escherichia coli: determination from measurements of ligand binding, primary and secondary isotope effects, and pre-steady-state catalysis (1997), Biochemistry, 36, 4212-4222.
[Felczak 2000] Felczak, K.; Miazga, A.; Poznanski, J.; Bretner, M.; Kulikowski, T.; Dzik, J.M.; Golos, B.; Zielinski, Z.; Ciesla, J.; Rode, W. 5-Substituted N4-hydroxy-2'-deoxycytidines and their 5'-monophosphates: Synthesis, conformation, interaction with tumor thymidylate synthase, and in vitro antitumor activity (2000), J. Med. Chem., 43, 4647-4656.
[Golos 2001] Golos, B.; Dzik, J.M.; Kazimierczuk, Z.; Ciesla, J.; Zielinski, Z.; Jankowska, J.; Kraszewski, A.; Stawinski, J.; Rode, W.; Shugar, D. Interaction of thymidylate synthase with the 5'-thiophosphates, 5'-dithiophosphates, 5'-H-phosphonates and 5'-S-thiosulfates of 2'-deoxyuridine, thymidine and 5-fluoro-2'-deoxyuridine (2001), Biol. Chem., 382, 1439-1445.
[Kim 2008] Kim, S.; Park, D.H.; Shim, J. Thymidylate synthase and dihydropyrimidine dehydrogenase levels are associated with response to 5-fluorouracil in Caenorhabditis elegans (2008), Mol. Cells, 26, 344-349.
[Ferrari 2008] Ferrari, S.; Losasso, V.; Costi, M. Sequence-based identification of specific drug target regions in the thymidylate synthase enzyme family (2008), ChemMedChem, 3, 392-401.
[Chatterjee 2008] Chatterjee, I.; Kriegeskorte, A.; Fischer, A.; Deiwick, S.; Theimann, N.; Proctor, R.; Peters, G.; Herrmann, M.; Kahl, B. In vivo mutations of thymidylate synthase (encoded by thyA) are responsible for thymidine dependency in clinical small-colony variants of Staphylococcus aureus (2008), J. Bacteriol., 190, 834-842.
[Zhang 2012] Zhang, X.; Zhang, J.; Guo, G.; Mao, X.; Hu, Y.; Zou, Q. Crystal structure of a flavin-dependent thymidylate synthase from Helicobacter pylori strain 26695 (2012), Protein Pept. Lett., 19, 1225-1230.
[Wang 2011] Wang, K.; Wang, Q.; Chen, J.; Chen, L.; Jiang, H.; Shen, X. Crystal structure and enzymatic characterization of thymidylate synthase X from Helicobacter pylori strain SS1 (2011), Protein Sci., 20, 1398-1410.